Selenoamino acid metabolism in an organism that the file does not name
Subsystem of OptFlux repository model iBP722, a genome-scale metabolic model of an organism that the file does not name. It holds 1 reaction and 1 gene.
The model file names no subsystems; reactions are grouped by the subsystem or pathway that their identifiers have in BiGG, VMH, KEGG or MetaCyc, so a group may be only a fragment of its pathway.

1. ATP:selenide, water phosphotransferase, EC 2.7.9.3
   Hydrogen selenide + Water + ATP → AMP + Orthophosphate + Selenophosphoric acid  (cytosol)
   Genes: Asuc_1749